Regulon: MOCO_RNA_motif regulon
Species: Vibrio vulnificus CMCP6
Database: RegPrecise 3
Biological process: Molybdopterin biosynthesis; Molybdenum homeostasis
Effector: Molybdenum
Regulator family: RF01055
Regulog: MOCO_RNA_motif - Vibrionales
Regulator type: RNA regulatory element
Size: 5 genes in 1 operons
Method: comparative genomics reconstruction; positions are relative to the first gene's start codon

Regulated operons:
- moaA-moaB-moaC-moaD-moaE. Element: AGGGTTGCCATAACT... at -140 (score 92.1). Genes: moaA (VV1_3088): Molybdenum cofactor biosynthesis protein MoaA; moaB (VV1_3087): Molybdenum cofactor biosynthesis protein MoaB; moaC (VV1_3086): Molybdenum cofactor biosynthesis protein MoaC; moaD (VV1_3085): Molybdenum cofactor biosynthesis protein MoaD; moaE (VV1_3084): Molybdenum cofactor biosynthesis protein MoaE.
